SENP7 (SUMO1/sentrin specific peptidase 7)
Signalling relations curated in SPIKE. Organism: Homo sapiens.

- Interacts with: BCL6 (Y2H) [PMID 17145710]